A KEGG ortholog group

[Pathways]
Synaptic vesicle cycle (map04721)

[Diseases]
Early infantile epileptic encephalopathy (H00606)
4p deletion syndrome (H01773)

[Functional classification]
KEGG Orthology (KO) > Brite Hierarchies > Protein families: genetic information processing > Membrane trafficking
Membrane trafficking > SNARE > SNARE associated proteins > Syntaxin-binding proteins

Name of this ortholog: complexin-1/2
KEGG ortholog K15294
Symbol: CPLX1_2

[Genes in model organisms]
Homo sapiens (human): CPLX2, CPLX1
Mus musculus (house mouse): Cplx1, Cplx2
Drosophila melanogaster (fruit fly): cpx
Caenorhabditis elegans (nematode): cpx-1
Rattus norvegicus (rat): Cplx2, Cplx1
Danio rerio (zebrafish): cplx2a, cplx2b, cplx1

[References]
Stein A and Jahn R. Complexins living up to their name--new light on their role in exocytosis. Neuron 64:295-7 (2009) PMID:19914176
Maximov A et al. Complexin controls the force transfer from SNARE complexes to membranes in fusion. Science 323:516-21 (2009) PMID:19164751
